Caption: Metabolic reprogramming in plants in response to waterlogging-induced hypoxia.Under oxygen deficiency, mitochondrial aerobic respiration is inhibited, leading to a marked reduction in ATP yield. To survive, plants shift from aerobic respiration to anaerobic pathways and reconfigure their central carbon metabolism. This shift is directly regulated by stabilized ERF-VIIs, leading to the activation of fermentative enzymes such as PDC, ADH, and LDH. Soluble sugars (sucrose, glucose, and fructose), whose accumulation is promoted by SnRK1, then enter glycolysis in the cytosol, producing pyruvate. The fate of pyruvate diverges into three main branches: lactic acid fermentation (lactate), alcoholic fermentation (alcohol), and alternative pathways (Ala and GABA). ADH, alcohol dehydrogenase; Ala, alanine; ERF-VII, group VII ethylene response factor; GABA, gamma-aminobutyric acid; LDH, lactate dehydrogenase; PDC, pyruvate decarboxylase; and SnRK1, sucrose non-fermenting-1-related kinase
Paper: Molecular and hormonal regulation of plant responses to waterlogging stress: From fundamental mechanisms to potential strategies for engineering crop tolerance. Zhengyuan Xu, et al. Plant Commun. 2026 Jun 08;7(6). PMC13261673, F4
Pathway figure: Metabolic reprogramming in plants in response to waterlogging-induced hypoxia
